Parageobacillus thermoglucosidasius NCIMB 11955 genome-scale model (BioModels BIOMD0000001084): 00300 - Lysine biosynthesis
Organism: Parageobacillus thermoglucosidasius
14 reactions and 20 genes.

1. ATP:L-aspartate 4-phosphotransferase, EC 2.7.2.4
   ATP + L-Aspartate + H+ <=> 4-Phospho-L-aspartate + ADP  (cytosol)
   Genes: RTMO04172 or RTMO04980 or RTMO04534
   Rhea 23776; KEGG R00480; MetaNetX MNXR96085

2. L-Aspartate-4-semialdehyde:NADP+ oxidoreductase (phosphorylating), EC 1.2.1.11
   NADPH + 4-Phospho-L-aspartate <=> L-Aspartate + NADP+ + Orthophosphate  (cytosol)
   Genes: RTMO04535
   Rhea 24284; KEGG R02291; MetaNetX MNXR96039

3. L-homoserine:NADP+ oxidoreductase, EC 1.1.1.3
   L-Aspartate + NADPH + H+ <=> L-Homoserine + NADP+  (cytosol)
   Genes: RTMO03095
   Rhea 15761; KEGG R01775; MetaNetX MNXR100734

4. L-aspartate-4-semialdehyde hydro-lyase [adding pyruvate and cyclizing, EC 4.3.3.7
   Pyruvate + L-Aspartate => Water + H+ + 4-Hydroxy-2,3,4,5-tetrahydrodipicolinate  (cytosol)
   Genes: RTMO12345
   Rhea 34171; KEGG R10147; MetaNetX MNXR113514

5. 2,3,4,5-tetrahydrodipicolinate:NADP+ 4-oxidoreductase, EC 1.17.1.8
   NADPH + H+ + 4-Hydroxy-2,3,4,5-tetrahydrodipicolinate => Water + NADP+ + 2,3,4,5-Tetrahydrodipicolinate  (cytosol)
   Genes: RTMO04203
   Rhea 35331; KEGG R04199; MetaNetX MNXR108728

6. Acetyl-CoA:L-2,3,4,5-tetrahydrodipicolinate N2-acetyltransferase, EC 2.3.1.89
   Water + Acetyl-CoA + 2,3,4,5-Tetrahydrodipicolinate => CoA + N-Acetyl-L-2-amino-6-oxopimelate  (cytosol)
   Genes: RTMO00846
   Rhea 13085; KEGG R04364; MetaNetX MNXR95864

7. N-Acetyl-L-2-amino-6-oxopimelate transaminase, EC 2.6.1.-
   N-Acetyl-L-2-amino-6-oxopimelate + L-Glutamate => 2-Oxoglutarate + N6-Acetyl-LL-2,6-diaminoheptanedioate  (cytosol)
   Genes: RTMO12345
   Rhea 25315; KEGG R04467; MetaNetX MNXR95434

8. N6-Acetyl-LL-2,6-diaminoheptanedioate amidohydrolase, EC 3.5.1.47
   Water + N6-Acetyl-LL-2,6-diaminoheptanedioate <=> Acetate + LL-2,6-Diaminoheptanedioate  (cytosol)
   Genes: RTMO00845
   Rhea 20405; KEGG R02733; MetaNetX MNXR97140

9. LL-2,6-Diaminoheptanedioate 2-epimerase, EC 5.1.1.7
   LL-2,6-Diaminoheptanedioate <=> meso-2,6-Diaminoheptanedioate  (cytosol)
   Genes: RTMO03106
   Rhea 15393; KEGG R02735; MetaNetX MNXR97143

10. meso-2,6-diaminoheptanedioate carboxy-lyase (L-lysine-forming), EC 4.1.1.20
   meso-2,6-Diaminoheptanedioate + H+ => CO2 + L-Lysine  (cytosol)
   Genes: RTMO05423 or RTMO01083
   Rhea 15101; KEGG R00451; MetaNetX MNXR97141

11. UDP-N-acetylmuramoyl-L-alanyl-D-glutamate:meso-2,6-diaminoheptanedioate ligase (ADP-forming), EC 6.3.2.13
   ATP + meso-2,6-Diaminoheptanedioate + UDP-N-acetylmuramoyl-L-alanyl-D-glutamate => UDP-N-acetylmuramoyl-L-alanyl-D-gamma-glutamyl-meso-2,6- + H+ + ADP + Orthophosphate  (cytosol)
   Genes: RTMO04100
   Rhea 23676; KEGG R02788; MetaNetX MNXR107722

12. UDP-N-acetylmuramoyl-L-alanyl-D-glutamyl-meso-2,6-diaminoheptanedioate:D-alanyl-D-alanine ligase(ADP-forming), EC 6.3.2.10
   UDP-N-acetylmuramoyl-L-alanyl-D-gamma-glutamyl-meso-2,6- + ATP + D-Alanyl-D-alanine => UDP-N-acetylmuramoyl-L-alanyl-D-glutamyl-6-carboxy-L-lysyl-D-alanyl- + H+ + ADP + Orthophosphate  (cytosol)
   Genes: RTMO00344
   Rhea 28374; KEGG R04617; MetaNetX MNXR109004

13. L-Phenylalanine:2-oxoglutarate aminotransferase, EC 2.6.1.57, 2.6.1.5, 2.6.1.9, 2.6.1.1
   L-Phenylalanine + 2-Oxoglutarate <=> Phenylpyruvate + L-Glutamate  (cytosol)
   Genes: RTMO00246 or RTMO03134 or RTMO04309 or RTMO03795 or RTMO00859 or RTMO03310
   Rhea 25152; KEGG R00694; MetaNetX MNXR126234

14. aromatic-amino-acid transaminase, EC 2.6.1.57
   L-Glutamate + 4-Methylthio-2-oxobutanoic => 2-Oxoglutarate + L-Methionine  (cytosol)
   Genes: RTMO00246 or RTMO00859 or RTMO03134
   Rhea 25796; KEGG R07396; MetaNetX MNXR95923

Genes: RTMO05423, RTMO01083, RTMO04172, RTMO04980, RTMO04534, RTMO00246, RTMO03134, RTMO04309, RTMO03795, RTMO00859, RTMO03310, RTMO03095, RTMO04535, RTMO00845, RTMO03106, RTMO04100, RTMO04203, RTMO00846, RTMO12345, RTMO00344